EC 1.14.14.20: phenol 2-monooxygenase (FADH2) (BRENDA) (part 2 of 2)
Reaction: phenol + FADH2 + O2 = catechol + FAD + H2O

pH range:
- 4-9 (activity range, profile overview); Parageobacillus thermoglucosidasius [Kirchner 2003]

Temperature optimum:
- 20 °C; Rhodococcus sp. [Straube 1987]
- 25 °C (assay at); Rhodococcus opacus, Parageobacillus thermoglucosidasius [Groening 2014, van den Heuvel 2004]
- 25-40 °C (assay at); Rhodococcus erythropolis [Saa 2009]
- 40 °C; Rhodococcus erythropolis [Saa 2009]
- 50 °C (assay at); Parageobacillus thermoglucosidasius [Kirchner 2003]
- 55 °C (NADH:FAD reductase activity of PheA2); Parageobacillus thermoglucosidasius [Kirchner 2003]
- 55 °C (phenol hydroxylase system); Parageobacillus thermoglucosidasius [Kirchner 2003]

Temperature range:
- 10-35 °C (10°C: about 80% of activity maximum, 35°C: about 50% of activity maximum); Rhodococcus sp. [Straube 1987]
- 30-65 °C (activity range, profile overview); Parageobacillus thermoglucosidasius [Kirchner 2003]

pI:
- 5.16; Rhodococcus erythropolis [Saa 2009]
- 5.16 (sequence calculation); Rhodococcus erythropolis [Saa 2009]
- 5.2 (PheA1 and PheA2, isoelectric focusing); Parageobacillus thermoglucosidasius [Kirchner 2003]
- 5.2 (isoelectric focusing); Parageobacillus thermoglucosidasius [Kirchner 2003]
- 5.36 (sequence calculation); Parageobacillus thermoglucosidasius [Kirchner 2003]
- 5.75; Rhodococcus erythropolis [Saa 2009]
- 5.75 (sequence calculation); Rhodococcus erythropolis [Saa 2009]
- 6.29 (sequence calculation); Parageobacillus thermoglucosidasius [Kirchner 2003]

Thermal stability:
- 60 °C (PheA1, stable for 2 h); Parageobacillus thermoglucosidasius [Kirchner 2003]
- 60 °C (purified recombinant PheA1, completely stable for 2 h); Parageobacillus thermoglucosidasius [Kirchner 2003]
- 65 °C (2 h, more than 65% of the NADH:FAD reductase activity of PheA2 is maintained); Parageobacillus thermoglucosidasius [Kirchner 2003]
- 65 °C (purified recombinant PheA2, 2 h, 65% NADH:FAD reductase activity remaining); Parageobacillus thermoglucosidasius [Kirchner 2003]
- 70 °C (complete inactivation of Phea1 after 10 min); Parageobacillus thermoglucosidasius [Kirchner 2003]
- 70 °C (purified recombinant PheA1, complete inactivation within 10 min); Parageobacillus thermoglucosidasius [Kirchner 2003]
- 85 °C (purified recombinant PheA2, 2 h, 15-20% NADH:FAD reductase activity remaining); Parageobacillus thermoglucosidasius [Kirchner 2003]
- 88 °C (2 h, 15-20% of the NADH:FAD reductase activity of PheA2 is maintained); Parageobacillus thermoglucosidasius [Kirchner 2003]

Storage:
- -70°C, no significant loss of activity of the flavin reductase component PheA2 after 4 months; Parageobacillus thermoglucosidasius [Kirchner 2003]
- -70°C, purified recombinant PheA1 protein is not very stable when stored at -70°C because it forms aggregates after thawing; Parageobacillus thermoglucosidasius [Kirchner 2003]
- -70°C, purified recombinant PheA2 protein is stable for 4 months when stored at -70°C; Parageobacillus thermoglucosidasius [Kirchner 2003]
- 4°C, purified recombinant PheA1 is stable when stored as a protein precipitate in 80% ammonium sulfate at 4°C; Parageobacillus thermoglucosidasius [Kirchner 2003]

Crystal structure:
- purified recombinant PheA2 containing bound FAD cofactor and purified reduced holo-PheA2 in complex with oxidized NAD, hanging drop vapor diffusion method, mixing of 0.002 ml of 16 mg/ml protein in 50 mM sodium phosphate buffer, pH 7.0, with 0.002 ml of reservoir solution containing 20-26% PEG 3350 and 0.4 M magnesium nitrate, and equilibration against 1 ml of reservoir solution, 20°C, several days, crystal soakig in NADH or FAD solution, X-ray diffraction structure determination and analysis at 2.1-2.2 A resolution, modeling; Parageobacillus thermoglucosidasius [van den Heuvel 2004]

Cloning:
- gene pheA1, DNA and amino acid sequence determination and analysis, recombinant expression in Escherichia coli, cloning of the pheA1 promoter from Geobacillus thermoglucosidasius and use for enzyme expression in Escherichia coli strain Rosetta, tandem expression of genes pheA1 and pheA2; Parageobacillus thermoglucosidasius [Orenes-Pinero 2013]
- gene pheA1, DNA and amino acid sequence determination and analysis, sequence comparisons, recombinant expression in Escherichia coli, coexpression with pheA2 is required for catalytic activity; Parageobacillus thermoglucosidasius [Duffner 2000]
- gene pheA1, quantitative real-time PCR-based expression and promoter activity analysis, recombinant expression in Corynebacterium glutamicum strain RES167, a heterologous host lacking the PheR regulator, coexpression of gene pheA1 with gene pheA2 and regulator gene pheR, subcloning in Escherichia coli strain DH5alpha; Rhodococcus erythropolis, Rhodococcus jostii [Szoekoel 2014]
- gene pheA1, recombinant expression in Escherichia coli, tandem expression with pheA2 does not result in PheA2 protein; Parageobacillus thermoglucosidasius [Kirchner 2003]
- gene pheA2, DNA and amino acid sequence determination and analysis, recombinant expression in Escherichia coli strain Rosetta tandem expression of genes pheA1 and pheA2; Parageobacillus thermoglucosidasius [Orenes-Pinero 2013]
- gene pheA2, DNA and amino acid sequence determination and analysis, sequence comparisons, recombinant expression in Escherichia coli, coexpression with pheA1 is required for catalytic activity; Parageobacillus thermoglucosidasius [Duffner 2000]
- gene pheA2, recombinant expression in Escherichia coli, tandem expression with pheA1 does not result in PheA2 protein; Parageobacillus thermoglucosidasius [Kirchner 2003]
- gene pheA2, sequence comparisons, recombinant overexpression of wild-type and selenomethionine-substituted PheA2 in Escherichia coli strain BL21(DE3)pLysS; Parageobacillus thermoglucosidasius [van den Heuvel 2004]
- genes pheA1(1-3), phylogenetic analysis, typical for genes of the peripheral degradation of aromatic compounds, pheA1(13) and pheA2(1-3) are not located within gene clusters for central ortho- and meta-cleavage pathway. All three gene sets are nearby to genes with function in (chloro)aromatic degradation; Rhodococcus opacus [Groening 2014]
- PheA1 and PheA2 are separately expressed in recombinant Escherichia coli BL21 pLysS cells; Parageobacillus thermoglucosidasius [Kirchner 2003]
- phenol hydroxylase is a two-component flavin-dependent monooxygenase, the two proteins are encoded by the genes pheA1 and pheA2, located very closely in the genome, DNA and amino acid sequence determination and analysis, recombinant expression of His6-tagged PheA1 in Escherichia coli strain M15 by nickel affinity chromatography; Rhodococcus erythropolis [Saa 2009]
- phenol hydroxylase is a two-component flavin-dependent monooxygenase, the two proteins are encoded by the genes pheA1 and pheA2, located very closely in the genome, DNA and amino acid sequence determination and analysis, recombinant expression of His6-tagged PheA2 in Escherichia coli strain M15; Rhodococcus erythropolis [Saa 2009]
- plasmid pQE30A2 expressing His6PheA2 protein transformed into Escherichia coli M15; Rhodococcus erythropolis [Saa 2009]
- plasmid pQE9A1 expressing His6PheA1 protein transformed into Escherichia coli M15; Rhodococcus erythropolis [Saa 2009]

Purification:
- on a Ni2+ column, to electrophoretic homogeneity; Rhodococcus erythropolis [Saa 2009]
- PheA1 and PheA2 expressed in recombinant Escherichia coli BL21 pLysS cells; Parageobacillus thermoglucosidasius [Kirchner 2003]
- recombinant His6-tagged PheA1 from Escherichia coli strain M15; Rhodococcus erythropolis [Saa 2009]
- recombinant His6-tagged PheA2 from Escherichia coli strain M15 by nickel affinity chromatography; Rhodococcus erythropolis [Saa 2009]
- recombinant PheA1 from Escherichia coli by anion exchange and hydroxyapatite chromatography, followed by gel filtration; Parageobacillus thermoglucosidasius [Kirchner 2003]
- recombinant PheA2 from Escherichia coli by anion exchange and hydroxyapatite chromatography, followed by gel filtration; Parageobacillus thermoglucosidasius [Kirchner 2003]
- recombinant wild-type and selenomethionine-substituted PheA2 from Escherichia coli strain BL21(DE3)pLysS by protamine sulfate fractionation, hydrophobic interaction chromatography, dialysis, anion exchange chromatography, and preparative gel filtration; Parageobacillus thermoglucosidasius [van den Heuvel 2004]

Application:
- environmental protection (strain UPV-1 is able to grow on phenol as the sole carbon and energy source, removing, concomitantly, the formaldehyde present in phenolic industrial wastewaters); Rhodococcus erythropolis [Saa 2009]
- synthesis (phenol hydroxylase gene cloning from the thermophilic bacteria Geobacillus thermoglucosidasius is used to develop an effective method to convert tyrosol into the high-added-value compound hydroxytyrosol by hydroxylation); Parageobacillus thermoglucosidasius [Orenes-Pinero 2013]

Names used:
- FAD reductase; Rhodococcus opacus [Groening 2014]
- flavin reductase PheA2; Parageobacillus thermoglucosidasius [van den Heuvel 2004]
- PheA (the two-protein system phenol hydroxylase, encoded by the pheA1 and pheA2 genes, consists of an oxygenase (PheA1) and a flavin reductase (PheA2)); Parageobacillus thermoglucosidasius [Kirchner 2003]
- PheA1; Geobacillus stearothermophilus, Rhodococcus erythropolis, Parageobacillus thermoglucosidasius [Omokoko 2008, Saa 2009, Orenes-Pinero 2013]
- PheA2; Geobacillus stearothermophilus, Rhodococcus erythropolis, Rhodococcus opacus, Parageobacillus thermoglucosidasius [Omokoko 2008, Saa 2009, Groening 2014, Orenes-Pinero 2013, van den Heuvel 2004]
- phenol hydroxylase; Geobacillus stearothermophilus, Rhodococcus erythropolis [Omokoko 2008, Saa 2009]
- phenol hydroxylase (the two-protein system, encoded by the pheA1 and pheA2 genes, consists of an oxygenase (PheA1) and a flavin reductase (PheA2)); Parageobacillus thermoglucosidasius [Kirchner 2003]

References:
[Straube 1987] Straube, G. Phenol hydroxylase from Rhodococcus sp. P 1 (1987), J. Basic Microbiol., 27, 229-232.
[Kirchner 2003] Kirchner, U.; Westphal, A.H.; Muller, R.; van Berkel, W.J. Phenol hydroxylase from Bacillus thermoglucosidasius A7, a two-protein component monooxygenase with a dual role for FAD (2003), J. Biol. Chem., 278, 47545-47553.
[Omokoko 2008] Omokoko, B.; Jaentges, U.K.; Zimmermann, M.; Reiss, M.; Hartmeier, W. Isolation of the phe-operon from G. stearothermophilus comprising the phenol degradative meta-pathway genes and a novel transcriptional regulator (2008), BMC Microbiol., 8, 197.
[Saa 2009] Saa, L.; Jaureguibeitia, A.; Largo, E.; Llama, M.J.; Serra, J.L. Cloning, purification and characterization of two components of phenol hydroxylase from Rhodococcus erythropolis UPV-1 (2009), Appl. Microbiol. Biotechnol., 86, 201-211.
[Szoekoel 2014] Szoekoel, J.; Rucka, L.; Simcikova, M.; Halada, P.; Nesvera, J.; Patek, M. Induction and carbon catabolite repression of phenol degradation genes in Rhodococcus erythropolis and Rhodococcus jostii (2014), Appl. Microbiol. Biotechnol., 98, 8267-8279.
[Groening 2014] Groening, J.; Eulberg, D.; Tischler, D.; Kaschabek, S.; Schloemann, M. Gene redundancy of two-component (chloro)phenol hydroxylases in Rhodococcus opacus 1CP (2014), FEMS Microbiol. Lett., 361, 68-75.
[Orenes-Pinero 2013] Orenes-Pinero, E.; Garcia-Carmona, F.; Sanchez-Ferrer, A. A new process for obtaining hydroxytyrosol using transformed Escherichia coli whole cells with phenol hydroxylase gene from Geobacillus thermoglucosidasius (2013), Food Chem., 139, 377-383.
[Duffner 2000] Duffner, F.M.; Kirchner, U.; Bauer, M.P.; Mueller, R. Phenol/cresol degradation by the thermophilic Bacillus thermoglucosidasius A7: cloning and sequence analysis of five genes involved in the pathway (2000), Gene, 256, 215-221.
[van den Heuvel 2004] van den Heuvel, R.H.; Westphal, A.H.; Heck, A.J.; Walsh, M.A.; Rovida, S.; van Berkel, W.J.; Mattevi, A. Structural studies on flavin reductase PheA2 reveal binding of NAD in an unusual folded conformation and support novel mechanism of action (2004), J. Biol. Chem., 279, 12860-12867.